Oct_21_checked (GINsim logical model, repository ozlembahar/devo-logic)


Species
- Hh: levels 0-1; fixed
- Patched: symbol Ptc; levels 0-1. ﻿Hidalgo, A. and Ingham, P. (1990). Cell patterning in the Drosophila segment: spatial regulation of the segment polarity gene patched. Development 110, 291-301   In the embryo, the distribution of Hh is regulated by the receptor Patched (Ptc).  In the absence of Hh binding, Ptc suppresses the function of Smoothened (Smo) (Taipale et al., 2002).  ﻿Although Ptc represses gsb expression in row 4 cells, this regulatory interaction is absent in row 5 cells and both genes are expressed.  ﻿Although Ptc represses gsbexpression in row 4 cells, this regulatory interaction is absent in row 5 cells and b
- Smo: levels 0-1
- Pka: levels 0-1
- Ci: symbol Ci_act; levels 0-1. Cubitus interruptus (Ci) is the downstream transcription factor of Hh signalling (Hosono et al., 2003).  Ci exists in an activatory and an inhbitory forms.  Th node Ci here represents the activatory form. Hh signalling prmotes promotes the development of VM and FB via Ci (Azpiazu et al., 1996 ; Reichmann et al.,1998).
- Ci: symbol Ci_rep; levels 0-1. Cubitus interruptus (Ci) is the downstream transcription factor of Hh signalling (Hosono et al., 2003).  Ci exists in an activatory and an inhbitory forms.  Th node Ci here represents the activatory form. Hh signalling prmotes promotes the development of VM and FB via Ci (Azpiazu et al., 1996 ; Reichmann et al.,1998).
- Wg: levels 0-1; fixed
- Fz: levels 0-1
- Arm: levels 0-1
- Pan: levels 0-1
- Epidermal growth factor receptor: symbol Egfr; levels 0-1; fixed. DER (Drosophila Epidermal growth factor Receptor homolog), has been shown to fulfill multiple roles during  development. In the embryo, it plays a role in the establishment of ventral ectodermal fates and differentiation of the midline glial cells (Raz and Shilo, 1991, 1992), Malpighian tubule development (Baumann and Skaer, 1993), germ-band retraction, and head development (Schejter and Shilo, 1989; Clifford and Schiipbach 1990).  During imaginal disc development, DER was shown to be essential for the proliferation of disc cells (Clifford and  Schfpbach, 1990), vein and bristle formation in t
- Rolled or MAPK, dpERK: symbol Rl; levels 0-1. Rolled (RL) is essential to the proper functioning of the RAS signalling pathway. After phosphorylation by  DSOR1 and translocation in the nucleus, RL phosphorylates PNT, enabling it to activate pathway target genes.   Cells with a loss of function in rolled, as expected, produce the same cell-death phenotype as seen in an EGF loss of function [43]
- Pointed: symbol Pnt; levels 0-1
- pGro: levels 0-1
- Gro: levels 0-1
- wg: levels 0-1. ﻿Li, X,, and Nol], M. (2993). Role of the goosebezry gene in Drosw~hila ernbryos: Maintenance of wiug/es's expression by a wingles.~-gooseb¢r±y autoregulatory loop. EMBO [ 12, 4499-- 4509.
- gsb: levels 0-1. ﻿Although Ptc represses gsbexpression in row 4 cells, this regulatory interaction is absent in row 5 cells and both genes are expressed (Bhat,1999)  ﻿hat NB 7-3 formation, as opposed to formation of NB 6-4, requires the absence of Gsb, which is inhibited by Nkd function.  ﻿Embryos lacking gooseberry func- tion have a transformation of row 5 into row 3 neuroec- toderm and neuroblast identity, whereas misexpression of gooseberry results in the converse row 3 to row 5 transformation (Zhang et al. 1994; Skeath et al. 1995).  ﻿wg is known to depend on prd in the odd-numhered stripes, whereas it dep
- en: levels 0-1
- hh: levels 0-1. Hh plays role in delimination of row 6 NBs.()
- vnd: levels 0-1. ﻿﻿vnd begins to exert its influence on Nb specification as early as the proneural cluster ﻿stage as, in addition to activation of AS-C (Skeath et al. 1994), it also controls activation of two other genes, hkb and svp, in the proneural clusters.   We find that in vnd embryos, intermediate column markers are ectopically expressed in the ventral column. Ind is detected in both ventral and intermediate column neuroectoderm (Fig. 3B; Table 1) and neuroblasts (Fig. 3E; Table 1), although because some ventral neuroblasts do not form in vnd embryos, the intermediate column neu- roblasts often shift to
- ind: levels 0-1
- Dr: levels 0-1. ﻿where the msh domain is patterned due to repression of dpp  Transient: The initial msh expression in the dorsal neuroectoderm was transient and largely disappeared by late stage 9  ﻿Strong repression of ind in dorsal neuro- ectodermal cells near the epidermal source of Dpp relieves Ind-dependent repression ofmsh in adorsal-most stripe ofneuroectodermal cells. Con- sistent with these genetic findings, biochemical studies have identified SEs mediating BMP re- pression in cis-regulatory modules (CRMs) of the msh versus ind genes. Mad/Med/Shn complexes bind with higher affinity to an SE site in t
- svp: levels 0-1. ﻿vnd controls activation of two other genes, hkb and svp, in the proneural clusters doi:10.1101/gad.12.22.3613Genes & Dev. 1998. 12: 3613-3624Cold Spring Harbor Laboratory Press ﻿normal svp expression is lack- ing in the mutant in the ventral proneural cluster c5-2 (A,B), also lacking is a svp- expressing Nb 5-2 (C,D); at stage 10, all the svp-expressing ventral Nbs 4-1, 5-2, and 7-1 are missing (E,F).  ﻿Gsb: the row 5 neuroblast 5-2 (arrowhead) expresses svp-lacZ (c) and divides asymmetrically (inset, c) multiple times. In gsb- embryos, both row 3 (arrow) and row 5 (arrowhead) medial neurobla
- ac: levels 0-1. ﻿﻿﻿﻿Arm and dTcf regulate the transcriptional activation of numerous target genes such as ﻿achaete (ac) (https://doi.org/10.1371/journal.pone.0003893)  Achaete (Ac) is repressed in the neurecto- derm and neuroblasts by Ind. We find that the ac protein is first expressed in a segmentally repeating pattern of clusters of 5-7 ectodermal cells arranged in columns along the ventral neuroectoderm. Even though 5-7 cells initially express ac protein only one, the NB, retains ac protein expression, while the other cells rapidly lose ac protein expression.    Genetic interaction and molecular experiment
- hkb: levels 0-1. vnd controls activation of two other genes, hkb and svp, in the proneural clusters  ﻿Hh | Wg : Row 5 expression of hkb (just anterior to the Hh domain) is virtually unaffected by loss of hh.  This domain of expression is also normal in wg embryos, despite high levels of Wg in row 5.  hkb expression in row 5 is missing in embryos doubly mutant for wg and hh.  Wg and Hh are both able to activate hkb in this region, most likely via different pathways    The hkb gene is expressed in eight NBs from rows 1, 2, 4, 5, and 7, and earlier in the corresponding neuroectodermal cells (McDonald and Doe 1997
- NB7_1: levels 0-1. ﻿Targeted ectopic expression of Vnd promotes ventral-like fates in intermediate and dorsal Nbs and in their progeny
- NB7_4: levels 0-1. Beginning at stage 10, msh expression was re-initiated in many dorsal S3-S5 NBs and their putative neuroectodermal proneural clusters
- NB5_6: levels 0-1
- NB5_3: levels 0-1. ﻿Loss of ind function results in loss of intermediate-column neuroblasts and intermediate-column-derived neurons
- NB5_2: levels 0-1

Logical rules
- Patched: level 1 if not Hh; otherwise 0
   inputs: Hh (inhibits)
   PMID 12192414
- Smo: level 1 if not Ptc; otherwise 0
   inputs: Patched (inhibits)
- Pka: level 1 if not Smo; otherwise 0
   inputs: Smo (inhibits)
- Ci (Ci_act): level 1 if Smo and not en; otherwise 0
   inputs: en (inhibits), Smo (activates)
   PMID 8985186, PMID 9435291
- Ci (Ci_rep): level 1 if Pka and not en; otherwise 0
   inputs: en (inhibits), Pka (activates)
   PMID 8985186, PMID 9435291
- Fz: level 1 if Wg; otherwise 0
   inputs: Wg (activates)
- Arm: level 1 if Fz; otherwise 0
   inputs: Fz (activates)
- Pan: level 1 if Arm; otherwise 0
   inputs: Arm (activates)
- Rolled or MAPK, dpERK: level 1 if Egfr; otherwise 0
   inputs: Epidermal growth factor receptor (activates)
   PMID 16600911
- Pointed: level 1 if Rl; otherwise 0
   inputs: Rolled or MAPK, dpERK (activates)
- pGro: level 1 if Rl or pGro; otherwise 0
   inputs: pGro (activates), Rolled or MAPK, dpERK (activates)
- Gro: level 1 if not pGro; otherwise 0
   inputs: pGro (inhibits)
- wg: level 1 if (Ci_act or gsb) and not Ci_rep; otherwise 0
   inputs: gsb (activates), Ci (Ci_act) (activates), Ci (Ci_rep) (inhibits)
- gsb: level 1 if wg and not Ptc; otherwise 0
   inputs: Patched (inhibits), wg (activates)
- en: level 1 if Pan; otherwise 0
   inputs: Pan (activates)
- hh: level 1 if en and not Ci_rep; otherwise 0
   inputs: en (activates), Ci (Ci_rep) (inhibits)
- vnd: level 1 if Pnt and not ind; otherwise 0
   inputs: Pointed (activates), ind (inhibits)
- ind: level 1 if not vnd and not Gro; otherwise 0
   inputs: vnd (inhibits), Gro (inhibits)
- Dr: level 1 if not vnd and not ind; otherwise 0
   inputs: vnd (inhibits), ind (inhibits)
- svp: level 1 if vnd or gsb; otherwise 0
   inputs: gsb (activates), vnd (activates)
- ac: level 1 if not ind and (vnd or Pan); otherwise 0
   inputs: vnd (activates), ind (inhibits), Pan (activates)
- hkb: level 1 if (wg or hh or vnd) and not en; otherwise 0
   inputs: hh (activates), en (inhibits), vnd (activates), wg (activates)
- NB7_1: level 1 if en and vnd and gsb and ac; otherwise 0
   inputs: gsb (activates), en (activates), vnd (activates), ac (activates)
- NB7_4: level 1 if en and ac; otherwise 0
   inputs: en (activates), ac (activates)
- NB5_6: level 1 if wg and gsb; otherwise 0
   inputs: gsb (activates), wg (activates)
- NB5_3: level 1 if wg and ind and gsb; otherwise 0
   inputs: gsb (activates), wg (activates), ind (activates)
- NB5_2: level 1 if wg and vnd and gsb and svp; otherwise 0
   inputs: gsb (activates), vnd (activates), wg (activates), svp (activates)